Transcription factor: PLAGL2 (PLAG1 like zinc finger 2)
Organism: Homo sapiens
Source: CollecTRI
Content: signed transcription factor to target gene interactions collected from curated and text-mined resources

Activated targets (4):
- IGF2 (insulin like growth factor 2): TRRUST; PMID 11888928
- SFTPC (surfactant protein C): ExTRI, GEREDB, SIGNOR, TRRUST; PMID 15361364, 17618602, 18655774, 19574421
- NCF2 (neutrophil cytosolic factor 2): ExTRI, GEREDB, TRRUST; PMID 17462995, 20025940
- METAP2 (methionyl aminopeptidase 2): TRRUST; PMID 17462995

Targets with no sign in the literature, counted as activated by default (5):
- PLAGL2 (PLAG1 like zinc finger 2): ExTRI; PMID 18655774, 20025940
- TNF (tumor necrosis factor): ExTRI; PMID 17462995, 20025940
- STXBP1 (syntaxin binding protein 1): ExTRI; PMID 17462995
- MPL (MPL proto-oncogene, thrombopoietin receptor): ExTRI; PMID 21263445
- SFTPB (surfactant protein B): ExTRI; PMID 15361364
